Organism: Pseudomonas aeruginosa PAO1
Location: Cytoplasmic Membrane
General function: metabolic process
Specific function: sulfuric ester hydrolase activity, catalytic activity

Protein: conserved hypothetical protein (PA3310)